Selenocysteinyl-tRNA(Sec) biosynthesis in Escherichia coli O45:K1 (strain S88 / ExPEC)

Class: Aminoacyl-tRNA biosynthesis

Sub-pathway: L-seryl-tRNA(Sec) from L-serine and tRNA(Sec)
Step 1 of 1: Serine--tRNA ligase, gene serS (ECS88_0924), UniProt B7MHK5, EC 6.1.1.11
  tRNA(Ser) + L-serine + ATP = L-seryl-tRNA(Ser) + AMP + diphosphate + H(+) [RHEA:12292]
  tRNA(Sec) + L-serine + ATP = L-seryl-tRNA(Sec) + AMP + diphosphate + H(+) [RHEA:42580]
  Location: Cytoplasm
  Evidence for the pathway: by sequence model

Sub-pathway: selenocysteinyl-tRNA(Sec) from L-seryl-tRNA(Sec) (bacterial route)
Step 1 of 1: L-seryl-tRNA(Sec) selenium transferase, gene selA (ECS88_4008), UniProt B7MFF5, EC 2.9.1.1
  L-seryl-tRNA(Sec) + selenophosphate + H(+) = L-selenocysteinyl-tRNA(Sec) + phosphate [RHEA:22728]
  Cofactors: pyridoxal 5'-phosphate
  Location: Cytoplasm
  Evidence for the pathway: by sequence model
